TUBB6 (tubulin, beta 6)
Signalling relations curated in SPIKE. Organism: Homo sapiens.

- Member of: Tubulin beta (family); tubulin, beta (family)
- Upstream: ATM regulates (effect not stated) TUBB6 by phosphorylation [Matsuoka 2007, PMID 17525332]
- Interacts with: TRAF6 (Y2H) [PMID 14743216, 17145710]; TNFRSF1A (Y2H) [PMID 14743216, 17145710]; MAP3K1 (Y2H) [PMID 14743216, 17145710]; NFKB1 (IP) [PMID 14743216]; NFKB2 (Y2H) [PMID 14743216, 17145710]; MAP3K3 (Y2H) [PMID 14743216, 17145710]